Pathway: Phagosome
KEGG reference pathway map04145
Class: Cellular Processes > Transport and catabolism

Phagocytosis is the process of taking in relatively large particles by a cell, and is a central mechanism in the tissue remodeling, inflammation, and defense against infectious agents. A phagosome is formed when the specific receptors on the phagocyte surface recognize ligands on the particle surface. After formation, nascent phagosomes progressively acquire digestive characteristics. This maturation of phagosomes involves regulated interaction with the other membrane organelles, including recycling endosomes, late endosomes and lysosomes. The fusion of phagosomes and lysosomes releases toxic products that kill most bacteria and degrade them into fragments. However, some bacteria have strategies to escape the bactericidal mechanisms associated with phagocytosis and survive within host phagocytes.

[Interactions and regulation (gene names of Homo sapiens (human))]
- The complex of EEA1 + RAB5A/RAB5B/RAB5C binds PIK3C3.
- The complex of DYNLL2 group (DYNLL2, DYNC1H1, DYNC1I1, DYNC1I2, DYNC1LI2, DYNC1LI1, DYNC2LI1, DYNLT3, DYNLT1, DYNC2H1, DYNLRB2, DYNLRB1, DYNLL1) + RAB7B/RAB7A + RILP binds the complex of TUBA1B group (TUBA1B, TUBA3E, TUBA3D, TUBA8, TUBA4A, TUBA3C, TUBA1A, TUBAL3, TUBA4B, TUBA1C) + TUBB3 group (TUBB3, TUBB4A, TUBB4B, TUBB, TUBB8B, TUBB8, TUBB2B, TUBB2A, TUBB1, TUBB6).
- TUBA1B group binds TUBB3 group.

[Orthologs on the map]
- phosphatidylinositol 3-kinase (PIK3C3, VPS34, K00914) [EC 2.7.1.137]: human PIK3C3; budding yeast VPS34
- 1-phosphatidylinositol-3-phosphate 5-kinase (PIKFYVE, FAB1, K00921) [EC 2.7.1.150]: human PIKFYVE; budding yeast FAB1
- phosphatidylinositol-4,5-bisphosphate 3-kinase catalytic subunit alpha/beta/delta (PIK3CA_B_D, K00922) [EC 2.7.1.153]: human PIK3CA, PIK3CB, PIK3CD, PIK3CG
- alkaline phosphatase (ALP, phoA, K01077) [EC 3.1.3.1]: human ALPI, ALPL, ALPP, ALPG; budding yeast PHO8; E. coli phoA
- cathepsin G (CTSG, K01319) [EC 3.4.21.20]: human CTSG
- leukocyte elastase (ELANE, K01327) [EC 3.4.21.37]: human ELANE
- myeloblastin (PRTN3, K01350) [EC 3.4.21.76]: human PRTN3
- cathepsin B (CTSB, K01363) [EC 3.4.22.1]: human CTSB
- cathepsin L (CTSL, K01365) [EC 3.4.22.15]: human CTSL
- cathepsin S (CTSS, K01368) [EC 3.4.22.27]: human CTSS
- cathepsin K (CTSK, K01371) [EC 3.4.22.38]: human CTSK
- cathepsin D (CTSD, K01379) [EC 3.4.23.5]: human CTSD
- matrix metalloproteinase-8 (neutrophil collagenase) (MMP8, K01402) [EC 3.4.24.34]: human MMP8
- matrix metalloproteinase-9 (gelatinase B) (MMP9, K01403) [EC 3.4.24.35]: human MMP9
- dynamin 1/3 (DNM1_3, K01528) [EC 3.6.5.5]: human DNM1, DNM2, DNM3
- V-type H+-transporting ATPase subunit H (ATPeV1H, K02144): human ATP6V1H; budding yeast VMA13
- V-type H+-transporting ATPase subunit A (ATPeV1A, ATP6A, K02145) [EC 7.1.2.2]: human ATP6V1A; budding yeast VMA1
- V-type H+-transporting ATPase subunit d (ATPeV0D, ATP6D, K02146): human ATP6V0D2, ATP6V0D1; budding yeast VMA6
- V-type H+-transporting ATPase subunit B (ATPeV1B, ATP6B, K02147): human ATP6V1B1, ATP6V1B2; budding yeast VMA2
- V-type H+-transporting ATPase subunit C (ATPeV1C, ATP6C, K02148): human ATP6V1C2, ATP6V1C1; budding yeast VMA5
- V-type H+-transporting ATPase subunit D (ATPeV1D, ATP6M, K02149): human ATP6V1D; budding yeast VMA8
- V-type H+-transporting ATPase subunit E (ATPeV1E, ATP6E, K02150): human ATP6V1E1, ATP6V1E2; budding yeast VMA4
- V-type H+-transporting ATPase subunit F (ATPeV1F, ATP6S14, K02151): human ATP6V1FP2, ATP6V1F; budding yeast VMA7
- V-type H+-transporting ATPase subunit G (ATPeV1G, ATP6G, K02152): human ATP6V1G3, ATP6V1G2, ATP6V1G1; budding yeast VMA10
- V-type H+-transporting ATPase subunit e (ATPeV0E, ATP6H, K02153): human ATP6V0E2, ATP6V0E1; budding yeast VMA9
- V-type H+-transporting ATPase subunit a (ATPeV0A, ATP6N, K02154): human TCIRG1, ATP6V0A2, ATP6V0A4, ATP6V0A1; budding yeast STV1, VPH1
- V-type H+-transporting ATPase 16kDa proteolipid subunit (ATPeV0C, ATP6L, K02155): human ATP6V0C; budding yeast VMA3, VMA11
- phosphoinositide-3-kinase regulatory subunit alpha/beta/delta (PIK3R1_2_3, K02649): human P3R3URF-PIK3R3, PIK3R5, PIK3R1, PIK3R2, PIK3R3
- V-type H+-transporting ATPase 21kDa proteolipid subunit (ATPeV0B, ATP6F, K03661): human ATP6V0B; budding yeast VMA16
- V-type H+-transporting ATPase S1 subunit (ATPeVS1, ATP6S1, K03662): human ATP6AP1
- complement component 3 (C3, K03990): human C3
- mannose-binding lectin (MBL, K03991): human MBL2
- complement component (3b/4b) receptor 1 (CR1, CD35, K04011): human CR1, CR1L
- monocyte differentiation antigen CD14 (CD14, K04391): human CD14
- Ras-related C3 botulinum toxin substrate 1 (RAC1, K04392): human RAC1
- dynactin 1 (DCTN1, K04648): human DCTN1; budding yeast NIP100
- thrombospondin 2/3/4/5 (THBS2S, K04659): human COMP, THBS2, THBS3, THBS4
- cystic fibrosis transmembrane conductance regulator (CFTR, ABCC7, K05031) [EC 5.6.1.6]: human CFTR
- defensin, alpha (DEFA, K05230): human DEFA1, DEFA3, DEFA4, DEFA5, DEFA6, DEFA1B
- toll-like receptor 1 (TLR1, CD281, K05398): human TLR1
- ATP-binding cassette, subfamily B (MDR/TAP), member 2 (ABCB2, TAP1, K05653) [EC 7.4.2.14]: human TAP1
- ATP-binding cassette, subfamily B (MDR/TAP), member 3 (ABCB3, TAP2, K05654) [EC 7.4.2.14]: human TAP2
- actin beta/gamma 1 (ACTB_G1, K05692): human ACTB, ACTG1
- integrin beta 1 (ITGB1, CD29, K05719): human ITGB1
- spleen tyrosine kinase (SYK, K05855) [EC 2.7.10.2]: human SYK
- CD36 antigen (CD36, K06259): human CD36
- integrin alpha M (ITGAM, CD11b, K06461): human ITGAM
- low affinity immunoglobulin gamma Fc receptor III (FCGR3, CD16, K06463): human FCGR3B, FCGR3A
- integrin beta 2 (ITGB2, CD18, K06464): human ITGB2
- low affinity immunoglobulin gamma Fc receptor II-a (FCGR2A, CD32, K06472): human FCGR2A
- integrin alpha 2 (ITGA2, CD49b, K06481): human ITGA2
- integrin alpha 5 (ITGA5, CD49e, K06484): human ITGA5
- integrin alpha V (ITGAV, CD51, K06487): human ITGAV
- integrin beta 3 (ITGB3, CD61, K06493): human ITGB3
- CD63 antigen (CD63, MLA1, K06497): human CD63
- high affinity immunoglobulin gamma Fc receptor I (FCGR1A, CD64, K06498): human FCGR1A
- CD89 antigen (FCAR, CD89, K06513): human FCAR
- lysosomal-associated membrane protein 1/2 (LAMP1_2, CD107, K06528): human LAMP1, LAMP2
- macrophage scavenger receptor 1 (MSR1, CD204, K06558): human MSR1
- mannose receptor, C type (MRC, CD206, K06560): human PLA2R1, MRC1, MRC2
- C-type lectin domain family 4 member L/M (CLEC4L_M, DC-SIGN, K06563): human CLEC4M, CD209
- integrin beta 5 (ITGB5, K06588): human ITGB5
- MHC class I antigen (MHC1, K06751): human HLA-A, HLA-B, HLA-C, HLA-E, HLA-F, HLA-G
- MHC class II antigen (MHC2, K06752): human 100507709, 100507714, 100509457, 101060835, HLA-DMA, HLA-DMB, HLA-DOA, HLA-DOB, HLA-DPA1, HLA-DPB1, HLA-DQA1, HLA-DQA2, HLA-DQB1, HLA-DQB2, HLA-DRA, HLA-DRB1, HLA-DRB3, HLA-DRB4, HLA-DRB5
- immunoglobulin heavy chain (IGH, K06856): human IGH
- protein transport protein SEC61 subunit gamma and related proteins (SEC61G, SSS1, K07342): human SEC61G; budding yeast SSS1
- tubulin alpha (TUBA, K07374): human TUBA1B, TUBA3E, TUBA3D, TUBA8, TUBA4A, TUBA3C, TUBA1A, TUBAL3, TUBA4B, TUBA1C; budding yeast TUB1, TUB3
- tubulin beta (TUBB, K07375): human TUBB3, TUBB4A, TUBB4B, 124908013, 124908015, 124908041, TUBB, TUBB8B, TUBB8, TUBB2B, TUBB2A, TUBB1, TUBB6; budding yeast TUB2
- Ras-related C3 botulinum toxin substrate 2 (RAC2, K07860): human RAC2
- Ras-related protein Rab-27A (RAB27A, K07885): human RAB27A
- Ras-related protein Rab-27B (RAB27B, K07886): human RAB27B
- Ras-related protein Rab-5A (RAB5A, K07887): human RAB5A
- Ras-related protein Rab-5B (RAB5B, K07888): human RAB5B; budding yeast YPT52
- Ras-related protein Rab-5C (RAB5C, K07889): human RAB5C
- Ras-related protein Rab-7A (RAB7A, YPT7, K07897) [EC 3.6.5.2]: human RAB7A; budding yeast YPT7
- Ras-related protein Rab-7B (RAB7B, K07898): human RAB7B
- cytochrome b-245, alpha polypeptide (CYBA, P22PHOX, K08009): human CYBA
- neutrophil cytosolic factor 2 (NCF2, P67PHOX, K08010): human NCF2
- neutrophil cytosolic factor 1 (NCF1, P47PHOX, K08011): human NCF1
- neutrophil cytosolic factor 4 (NCF4, P40PHOX, K08012): human NCF4
- calnexin (CANX, K08054): human CANX; budding yeast CNE1
- calreticulin (CALR, K08057): human CALR
- phosphoinositide-3-kinase, regulatory subunit 4 (PIK3R4, VPS15, K08333) [EC 2.7.11.1]: human PIK3R4; budding yeast VPS15
- beclin (BECN, VPS30, K08334): human BECN2, BECN1; budding yeast VPS30
- ubiquitin-like protein ATG12 (ATG12, K08336): human ATG12; budding yeast ATG12
- ubiquitin-like modifier-activating enzyme ATG7 (ATG7, K08337): human ATG7; budding yeast ATG7
- autophagy-related protein 5 (ATG5, K08339): human ATG5; budding yeast ATG5
- GABA(A) receptor-associated protein (GABARAP, ATG8, K08341): human GABARAP, GABARAPL2, GABARAPL1; budding yeast ATG8
- cysteine protease ATG4 (ATG4, K08342) [EC 3.4.22.-]: human ATG4A, ATG4B, ATG4C, ATG4D; budding yeast ATG4
- ubiquitin-like-conjugating enzyme ATG3 (ATG3, K08343): human ATG3; budding yeast ATG3
- syntaxin 7 (STX7, K08488): human STX7
- syntaxin 18 (STX18, K08492): human STX18; budding yeast UFE1
- synaptosomal-associated protein 23 (SNAP23, K08508): human SNAP25, SNAP23
- vesicle-associated membrane protein 7 (VAMP7, K08515): human VAMP7
- vesicle transport protein SEC22 (SEC22, K08517): human SEC22B; budding yeast SEC22
- oxidised low-density lipoprotein receptor 1 (OLR1, K08763): human OLR1
- protein transport protein SEC61 subunit beta (SEC61B, SBH2, K09481): human SEC61B; budding yeast SBH2, SBH1
- collectin sub-family member 12 (COLEC12, K10062): human COLEC12
- collectin sub-family member 11 (COLEC11, K10066): human COLEC11
- pulmonary surfactant-associated protein A (SFTPA, K10067): human SFTPA1, SFTPA2
- pulmonary surfactant-associated protein D (SFTPD, SFTP4, K10068): human SFTPD
- C-type lectin domain family 7 member A (CLEC7A, DECTIN1, K10074): human CLEC7A
- cation-dependent mannose-6-phosphate receptor (M6PR, K10089): human M6PR; budding yeast MRL1
- ficolin (FCN, K10104): human FCN1, FCN2, FCN3
- toll-like receptor 2 (TLR2, CD282, K10159): human TLR2
- toll-like receptor 4 (TLR4, CD284, K10160): human TLR4
- toll-like receptor 6 (TLR6, CD286, K10169): human TLR6
- dynein cytoplasmic 1 heavy chain (DYNC1H, K10413): human DYNC1H1; budding yeast DYN1
- dynein cytoplasmic 2 heavy chain (DYNC2H, DNCH2, K10414): human DYNC2H1
- dynein cytoplasmic 1 intermediate chain (DYNC1I, DNCI, K10415): human DYNC1I1, DYNC1I2; budding yeast PAC11
- dynein cytoplasmic 1 light intermediate chain (DYNC1LI, DNCLI, K10416): human DYNC1LI2, DYNC1LI1
- dynein cytoplasmic 2 light intermediate chain (DYNC2LI, K10417): human DYNC2LI1
- dynein light chain LC8-type (DYNLL, K10418): human DYNLL2, DYNLL1; budding yeast DYN2
- dynein light chain roadblock-type (DYNLRB, DNCL2, K10419): human DYNLRB2, DYNLRB1
- dynein light chain Tctex-type 1/3 (DYNLT1_3, K10420): human DYNLT3, DYNLT1
- dynactin 2 (DCTN2, K10424): human DCTN2
- dynactin 3 (DCTN3, K10425): human DCTN3
- dynactin 4 (DCTN4, K10426): human DCTN4
- dynactin 5 (DCTN5, K10427): human DCTN5
- dynactin 6 (DCTN6, K10428): human DCTN6
- microtubule-associated protein 1 light chain (MAP1LC, K10435): human MAP1LC3BP1, MAP1LC3C, MAP1LC3B2, MAP1LC3B, MAP1LC3A
- myeloperoxidase (MPO, K10789) [EC 1.11.2.2]: human MPO
- protein transport protein SEC61 subunit alpha (SEC61A, K10956): human SEC61A1, SEC61A2; budding yeast SSH1, SEC61
- aminopeptidase N (ANPEP, CD13, K11140) [EC 3.4.11.2]: human ANPEP
- hepatocyte growth factor-regulated tyrosine kinase substrate (HGS, HRS, K12182): human HGS; budding yeast VPS27
- early endosome antigen 1 (EEA1, K12478): human EEA1
- low affinity immunoglobulin gamma Fc receptor II-b (FCGR2B, CD32, K12560): human FCGR2B
- nitric-oxide synthase, brain (NOS1, K13240) [EC 1.14.13.39]: human NOS1
- syntaxin 4 (STX4, K13502): human STX4
- vesicle-associated membrane protein 2 (VAMP2, K13504): human VAMP2
- vesicle-associated membrane protein 3 (VAMP3, K13505): human VAMP3
- syntaxin 12/13 (STX12, STX13, K13813): human STX12
- coronin-1A (CORO1A, K13882): human CORO1A
- Rab-interacting lysosomal protein (RILP, K13883): human RILP
- macrophage receptor with collagenous structure (MARCO, K13884): human MARCO
- scavenger receptor class B, member 1 (SCARB1, K13885): human SCARB1
- lysozyme C (LYZ, K13915) [EC 3.2.1.17]: human LYZ
- serum albumin (ALB, K16141): human ALB
- centractin (ACTR1, ARP1, K16575): human ACTR1B, ACTR1A; budding yeast ARP1
- actin-related protein 10 (ACTR10, ARP11, K16576): human ACTR10
- low affinity immunoglobulin gamma Fc receptor II-c (FCGR2C, CD32, K16824): human FCGR2C
- thrombospondin 1 (THBS1, K16857): human THBS1
- lactotransferrin (LTF, K17283) [EC 3.4.21.-]: human LTF
- autophagy-related protein 16-1 (ATG16L1, K17890): human ATG16L1
- run domain Beclin-1 interacting and cysteine-rich containing protein (RUBCN, K19330): human RUBCN
- Rab5 GDP/GTP exchange factor (RABGEF1, K20131): human RABGEF1; budding yeast VPS9
- oxysterol-binding protein-related protein 1/2 (OSBPL1_2, ORP1_2, K20174): human OSBPL1A, OSBPL2
- vacuolar protein sorting-associated protein 11 (VPS11, PEP5, K20179): human VPS11; budding yeast PEP5
- vacuolar protein sorting-associated protein 16 (VPS16, K20180): human VPS16; budding yeast VPS16
- vacuolar protein sorting-associated protein 18 (VPS18, PEP3, K20181): human VPS18; budding yeast PEP3
- vacuolar protein sorting-associated protein 33A (VPS33A, K20182): human VPS33A; budding yeast VPS33
- Vam6/Vps39-like protein vacuolar protein sorting-associated protein 39 (VPS39, VAM6, K20183): human VPS39; budding yeast VAM6
- vacuolar protein sorting-associated protein 41 (VPS41, K20184): human VPS41; budding yeast VPS41
- vacuolar fusion protein MON1 (MON1, K20195): human MON1B, MON1A; budding yeast MON1
- autophagy-related protein 16-2 (ATG16L2, K20868): human ATG16L2
- lipocalin 2 (LCN2, K21129): human LCN2
- vacuolar fusion protein CCZ1, fungi type (CCZ1, K21156): budding yeast CCZ1
- UV radiation resistance-associated gene protein (UVRAG, K21249): human UVRAG
- NADPH oxidase 2 (CYBB, NOX2, K21421) [EC 1.-.-.-]: human CYBB
- voltage-gated hydrogen channel 1 (HVCN1, HV1, K22644): human HVCN1
- dynamin 2 (DNM2, K23484) [EC 3.6.5.5]: human DNM2
- azurocidin (AZU1, K24665): human AZU1
- bactericidal permeability-increasing protein (BPI, K25374): human BPI
- T-cell immunoglobulin and mucin domain-containing protein 4 (TIMD4, TIM4, K26936): human TIMD4
- vacuolar fusion protein CCZ1, animal type (CCZ1, K27045): human CCZ1B, CCZ1
- GTPase-activating protein and VPS9 domain-containing protein 1 (GAPVD1, K27566): human GAPVD1

[Compounds]
- 1-Phosphatidyl-1D-myo-inositol 3-phosphate (C04549)

[Network elements (human)]
- Rab7-regulated microtubule minus-end directed transport (N01295)
- Early endosomal fusion (N01302)

[Related pathways]
- Lysosome biogenesis (map04142)
- Endocytosis (map04144)
- Efferocytosis (map04148)
- Complement and coagulation cascades (map04610)
- Antigen processing and presentation (map04612)
- Neutrophil extracellular trap formation (map04613)
- Toll-like receptor signaling pathway (map04620)
- Fc gamma R-mediated phagosome formation (map04666)

[Cross-references]
- GO: 0006909

[References]
- Stuart LM and Ezekowitz RA. Phagocytosis: elegant complexity. Immunity 22:539-50 (2005) doi:10.1016/j.immuni.2005.05.002
- Tjelle TE et al. Phagosome dynamics and function.
- Dupuy AG and Caron E. Integrin-dependent phagocytosis: spreading from microadhesion to new concepts. J Cell Sci 121:1773-83 (2008) doi:10.1242/jcs.018036
- Brumell JH and Grinstein S. Salmonella redirects phagosomal maturation. Curr Opin Microbiol 7:78-84 (2004) doi:10.1016/j.mib.2003.12.005
- Huynh KK et al. LAMP proteins are required for fusion of lysosomes with phagosomes. EMBO J 26:313-24 (2007) doi:10.1038/sj.emboj.7601511
- Luzio JP et al. Lysosomes: fusion and function. Nat Rev Mol Cell Biol 8:622-32 (2007) doi:10.1038/nrm2217
- Sumimoto H. Structure, regulation and evolution of Nox-family NADPH oxidases that produce reactive oxygen species. FEBS J 275:3249-77 (2008) doi:10.1111/j.1742-4658.2008.06488.x
- Depierre M et al. Phagocytosis at a glance. J Cell Sci 138:368455 (2025) doi:10.1242/jcs.263833
- Lee HJ et al. Formation and Maturation of the Phagosome: A Key Mechanism in Innate Immunity against Intracellular Bacterial Infection. Microorganisms 8:microorganisms8091298 (2020) doi:10.3390/microorganisms8091298
- Heckmann BL and Green DR. LC3-associated phagocytosis at a glance. J Cell Sci 132:132/5/jcs222984 (2019) doi:10.1242/jcs.222984
- Yuan J et al. LC3-Associated Phagocytosis in Bacterial Infection. Pathogens 11:pathogens11080863 (2022) doi:10.3390/pathogens11080863
- Pena-Martinez C et al. Beyond autophagy: LC3-associated phagocytosis and endocytosis. Sci Adv 8:eabn1702 (2022) doi:10.1126/sciadv.abn1702
- Othman A et al. Roles of neutrophil granule proteins in orchestrating inflammation and immunity. FEBS J 289:3932-3953 (2022) doi:10.1111/febs.15803
- Rosales C. Neutrophil: A Cell with Many Roles in Inflammation or Several Cell Types? Front Physiol 9:113 (2018) doi:10.3389/fphys.2018.00113
- Naish E et al. The formation and function of the neutrophil phagosome. Immunol Rev 314:158-180 (2023) doi:10.1111/imr.13173
- Skubitz KM. The role of CEACAMs in neutrophil function. Eur J Clin Invest 54 Suppl 2:e14349 (2024) doi:10.1111/eci.14349
- Weiss G and Schaible UE. Macrophage defense mechanisms against intracellular bacteria. Immunol Rev 264:182-203 (2015) doi:10.1111/imr.12266
- Cruz FM et al. Pathways of MHC I cross-presentation of exogenous antigens. Semin Immunol 66:101729 (2023) doi:10.1016/j.smim.2023.101729
- PubMed ids linked to this entry: 10684585, 15036145, 15894272, 17245426, 17637737, 18492791, 18513324, 25703560, 29515456, 30787029, 36014984, 36288309, 36440666, 36804685, 39674879, 40590685, 32854338, 33683814
